Simplified view of the glucose sensing mechanisms in S
Glucose Signaling-Mediated Coordination of Cell Growth and Cell Cycle in Saccharomyces Cerevisiae. Stefano Busti, et al. Sensors (Basel). 2010;10(6):6195-6240. PMC3247754, F3

A simplified view of the glucose sensing mechanisms in S. cerevisiae. A schematic view of the three glucose sensing pathways in yeast. The major interconnections with the TOR pathway (only partially shown) are indicated. See text for details.

Text mining of the figure suggests these Homo sapiens genes: OTP, PDE12, TSTD1, TPK1, NRG1
